Proposed model illustrating the mechanism of arctigenin-mediated AB production inhibition and AB clearance promotion
Arctigenin Effectively Ameliorates Memory Impairment in Alzheimer's Disease Model Mice Targeting Both β-Amyloid Production and Clearance. Zhiyuan Zhu, et al. J Neurosci. 2013 Aug 7;33(32):13138-13149. PMC6619735, Figure 9

A proposed model illustrating the mechanism of arctigenin-mediated Aβ production inhibition and Aβ clearance promotion. Aβ is generated from a sequent cleavage of APP by BACE1 and γ-secretase. It could be degraded by autophagy. Arctigenin dephosphorylated PERK and eIF2α, causing the suppression of BACE1 translation and further the inhibition of Aβ production. Arctigenin also initiated autophagy with AMPK/Raptor signaling activation and AKT/mTOR pathway inhibition, resulting in enhanced Aβ clearance.

Automatic matches of the figure's words to Homo sapiens gene names (unchecked): APP, BACE1, EIF2A, MTOR, ULK1
